EC 4.3.1.23: tyrosine ammonia-lyase

Reaction catalysed:
- L-tyrosine = (E)-4-coumarate + NH4(+)
Other names: L-tyrosine ammonia-lyase; TAL; tyrase
Comments:
- Member of the aromatic amino acid lyase family, other members of which are EC 4.3.1.3, EC 4.3.1.24 and EC 4.3.1.25.
- Far more active with tyrosine than with phenylalanine as substrate, but the substrate specificity can be switched by mutation of a single amino acid (H89F) in the enzyme from the bacterium Rhodobacter sphaeroides.
- Formerly EC 4.3.1.5.
Class: Lyases (EC 4.-.-.-) > Carbon-nitrogen lyases (EC 4.3.-.-) > Ammonia-lyases (EC 4.3.1.-)
Rhea reactions: L-tyrosine = (E)-4-coumarate + NH4(+) (RHEA:24906)

Swiss-Prot proteins (6 in 6 organisms):
- Cereibacter sphaeroides (strain ATCC 17023 / DSM 158 / JCM 6121 / CCUG 31486 / LMG 2827 / NBRC 12203 / NCIMB 8253 / ATH 2.4.1.) (Rhodobacter sphaeroides): hutH (Q3IWB0)
- Chondromyces crocatus: cmdF (Q0VZ68)
- Cupriavidus metallidurans (strain ATCC 43123 / DSM 2839 / NBRC 102507 / CH34) (Ralstonia metallidurans): Rmet_0231 (Q1LRV9)
- Myxococcus fulvus: tam (B8ZV93)
- Myxococcus sp. (strain Mx-B0): tam (B8ZV94)
- Streptomyces globisporus: Q8GMG0
